Organism: Homo sapiens
Source: miRTarBase
Content: experimentally tested microRNA to target interactions; genes are those of the organism named

Weak evidence from HITS-CLIP, PMID 19536157 (1):
TRMT13

Weak evidence from HITS-CLIP, PMID 23313552 (3):
- MGLL (monoglyceride lipase)
- EMC1 (ER membrane protein complex subunit 1)
- CDKN2B (cyclin dependent kinase inhibitor 2B)

Weak evidence from HITS-CLIP, PMID 23824327 (10):
- ABCB5 (ATP binding cassette subfamily B member 5)
- ACOX1 (acyl-CoA oxidase 1)
- ANKFY1 (ankyrin repeat and FYVE domain containing 1)
- CCN4 (cellular communication network factor 4)
- ESR1 (estrogen receptor 1)
- GALNT2 (polypeptide N-acetylgalactosaminyltransferase 2)
- GAN (gigaxonin)
- PANK3 (pantothenate kinase 3)
- PHF21A (PHD finger protein 21A)
- ZNF641 (zinc finger protein 641)

Weak evidence from HITS-CLIP, PMID 27418678 (5):
- COX19 (cytochrome c oxidase assembly factor COX19)
- DNAH9 (dynein axonemal heavy chain 9)
- COX6B1 (cytochrome c oxidase subunit 6B1)
- EOMES (eomesodermin)
- NOS1 (nitric oxide synthase 1)

Weak evidence from PAR-CLIP, PMID 20371350 (6):
FANCF KANSL1 KIAA1191 PIGP PPP1R16B SPRING1

Weak evidence from PAR-CLIP, PMID 21572407 (7):
MAP2K4, PEX11B, PVR, RPL10, SNAP47, SPARC, SRSF10

Weak evidence from PAR-CLIP, PMID 22012620 (3):
IGF1R, TATDN2, TET3

Weak evidence from PAR-CLIP, PMID 22100165 (2):
- HDIP1 (HDAC and MIER1 interacting protein 1)
- PLSCR1 (phospholipid scramblase 1)

Weak evidence from PAR-CLIP, PMID 22291592 (1):
FBXO41

Weak evidence from PAR-CLIP, PMID 23446348 (2):
ZNF860 SRM

Weak evidence from PAR-CLIP, PMID 23592263 (23):
ACSBG1 BPTF CLSPN COX15 CPA4 GABRR2 GSR ID3 IPPK MORF4L2 NEDD4L NME1-NME2 NME2 PCNA RNF185 RRM1 SHISAL1 SLC25A36 SMIM13 STX6 TG ZC3HAV1L ZNF70

Weak evidence from PAR-CLIP, PMID 24398324 (1):
- TMEM94 (transmembrane protein 94)

Weak evidence from PAR-CLIP, PMID 26701625 (23):
- ATXN1L (ataxin 1 like)
- CD226 (CD226 molecule)
- CLU (clusterin)
- EPN2 (epsin 2)
- HDAC5 (histone deacetylase 5)
- HIC2 (HIC ZBTB transcriptional repressor 2)
- KMT2D (lysine methyltransferase 2D)
- LMNB2 (lamin B2)
- NFIC (nuclear factor I C)
- NIBAN2 (niban apoptosis regulator 2)
- NLGN2 (neuroligin 2)
- POFUT4 (protein O-fucosyltransferase 4)
- POLL (DNA polymerase lambda)
- RAD51 (RAD51 recombinase)
- RANGAP1 (Ran GTPase activating protein 1)
- SCN4B (sodium voltage-gated channel beta subunit 4)
- SERTAD2 (SERTA domain containing 2)
- SETD7 (SET domain containing 7, histone lysine methyltransferase)
- TNFAIP1 (TNF alpha induced protein 1)
- TOMM40 (translocase of outer mitochondrial membrane 40)
- TTLL12 (tubulin tyrosine ligase like 12)
- ZC3H7B (zinc finger CCCH-type containing 7B)
- ZNF609 (zinc finger protein 609)

Weak evidence from PAR-CLIP, PMID 27292025 (3):
- CASP8 (caspase 8)
- CDK6 (cyclin dependent kinase 6)
- ZNF347 (zinc finger protein 347)

microRNA: hsa-miR-7855-5p
